Organism: Escherichia coli K-12 MG1655
Source: RegulonDB 14.5 (part 1 of 4)
Regulator type: transcription factor
Targets: 362 genes (130 activated, 175 repressed, 57 both)
Site symmetry: inverted-repeat
Sequences: binding site in capitals, flanks in lower case

Regulated transcription units and genes:
- yojI (promoter yojIp, sigma70): yojI, ABC transporter family protein / microcin J25 efflux protein
    activator when bound to L-leucine, site aaaagaataaAAATAAGAATTAttattgctgt at -43.5 from the transcription start; weak evidence (inferred computationally without human oversight; gene expression analysis). PMID 19074390
    activator when bound to L-leucine, site caggcaggtaAAAAAGAATAAAaataagaatt at -54.5 from the transcription start; weak evidence (inferred computationally without human oversight; gene expression analysis). PMID 19074390
    activator when bound to L-leucine, site cgctcaaacgTTTGTTGTTGGAacatggcgat at -194.5 from the transcription start; weak evidence (inferred computationally without human oversight; gene expression analysis). PMID 19074390
    activator when bound to L-leucine, site ggcttacccgCGATTTTTCAATttggcggcct at -240.5 from the transcription start; weak evidence (inferred computationally without human oversight; gene expression analysis). PMID 19074390
    activator when bound to L-leucine, site actgtcgctgCATCAGGATAAAgacgaaccgg at -304.5 from the transcription start; weak evidence (inferred computationally without human oversight; gene expression analysis). PMID 19074390
    activator when bound to L-leucine, site catgccacagAGTTTTCATAATttatgtcaac at -412.5 from the transcription start; weak evidence (inferred computationally without human oversight; gene expression analysis). PMID 19074390
- argO (promoter argOp, sigma70): argO, L-arginine exporter
    activator when bound to L-leucine, site ttctgattgcCAATTAATATTATCAAtttccgctaa at -44.5 from the transcription start; strong evidence (a person inferred or reviewed a computer inference of sequence function based on similarity to a consensus sequence.; binding of purified proteins). PMID 19906180
    activator when bound to L-leucine, site tggcctctctCTTATTAGTTTTTCTGattgccaatt at -65.5 from the transcription start; strong evidence (a person inferred or reviewed a computer inference of sequence function based on similarity to a consensus sequence.; binding of purified proteins). PMID 19906180
    activator when bound to L-leucine, site acgctgaggcCAGATAATACTCTCTGgcctctctct at -89.5 from the transcription start; strong evidence (binding of purified proteins; gene expression analysis). PMID 19906180
- alaA (promoter alaAp9, sigma32): alaA, glutamate—pyruvate aminotransferase AlaA
    repressor when bound to L-leucine; weak evidence (gene expression analysis). PMID 20729367
- avtA (promoter avtAp): avtA, valine—pyruvate aminotransferase
    repressor when bound to L-leucine; weak evidence (high-throughput chip-seq evidence; gene expression analysis; high-throughput rna-seq evidence). PMID 20729367, 30420454
- lysP (promoter lysPp, sigma70): lysP, lysine:H+ symporter
    activator; strong evidence (binding of purified proteins; gene expression analysis). PMID 21441513
- cadBA (promoter cadBp, sigma70): cadB, lysine:cadaverine antiporter; cadA, lysine decarboxylase 1
    activator; strong evidence (binding of purified proteins; gene expression analysis). PMID 21441513
- ilvIH (promoter ilvIp2): ilvI, acetolactate synthase / acetohydroxybutanoate synthase, catalytic subunit; ilvH, acetolactate synthase / acetohydroxybutanoate synthase, regulatory subunit
    repressor, site ttcacctttcCTCCTGTTTATTCTTattaccccgt at -16.0 from the transcription start; confirmed evidence (binding of purified proteins; a person inferred or reviewed a computer inference of sequence function based on similarity to a consensus sequence.; binding of cellular extracts; high-throughput chip-seq evidence; site mutation; gene expression analysis; chip-seq evidence used in manual assertion). PMID 12218014, 1447135, 2115869, 2646291, 3891724, 8429549, 8432705, 30420454, 34228496, 8071194, 8483418, 8508774
    repressor, site ttcttattacCCCGTGTTTATGTCTctggctgcca at 5.0 from the transcription start; confirmed evidence (binding of purified proteins; binding of cellular extracts; high-throughput chip-seq evidence; a person inferred or reviewed a computer inference of sequence function based on similarity to a consensus sequence.; site mutation; gene expression analysis; chip-seq evidence used in manual assertion). PMID 12218014, 1447135, 2115869, 3891724, 8429549, 8432705, 30420454, 2646291, 34228496, 8071194, 8483418, 8508774
    repressor, site ctctgtaatgGAGGATTTTATCGTTtcttttcacc at -45.0 from the transcription start; confirmed evidence (binding of purified proteins; binding of cellular extracts; high-throughput chip-seq evidence; a person inferred or reviewed a computer inference of sequence function based on similarity to a consensus sequence.; site mutation; gene expression analysis; chip-seq evidence used in manual assertion). PMID 12218014, 1447135, 2115869, 3891724, 8429549, 8432705, 30420454, 2646291, 34228496, 8071194, 8483418, 8508774
    repressor, site agacatgaatGTCTGGTTTATTCTGcattttttat at -192.0 from the transcription start; confirmed evidence (binding of purified proteins; binding of cellular extracts; high-throughput chip-seq evidence; a person inferred or reviewed a computer inference of sequence function based on similarity to a consensus sequence.; site mutation; gene expression analysis; chip-seq evidence used in manual assertion). PMID 12218014, 1447135, 3891724, 8429549, 8432705, 30420454, 2115869, 2646291, 34228496, 8071194, 8483418, 8508774
    repressor, site ttattgaatgTAGAATTTTATTCTGaatgtgtggg at -161.0 from the transcription start; confirmed evidence (binding of purified proteins; automated inference based on sequence pattern discovery; high-throughput chip-chip evidence; binding of cellular extracts; high-throughput chip-seq evidence; a person inferred or reviewed a computer inference of sequence function based on similarity to a consensus sequence.; site mutation; gene expression analysis; high-throughput expression microarray evidence; chip-seq evidence used in manual assertion). PMID 12218014, 1447135, 19052235, 2115869, 3891724, 8432705, 30420454, 2646291, 34228496, 8071194, 8429549, 8483418, 8508774
    repressor, site ttgtgggattCAGCCGATTTATTATcaatttaatc at -80.0 from the transcription start; confirmed evidence (binding of purified proteins; binding of cellular extracts; high-throughput chip-seq evidence; a person inferred or reviewed a computer inference of sequence function based on similarity to a consensus sequence.; site mutation; gene expression analysis; chip-seq evidence used in manual assertion). PMID 1447135, 2115869, 3891724, 8429549, 8432705, 30420454, 12218014, 2646291, 34228496, 8071194, 8483418, 8508774
- dadAX (promoter dadAp1, sigma70): dadA, D-amino acid dehydrogenase; dadX, alanine racemase 2
    repressor, site aaagggcgttCAGCAGGAGATACTAaagacgccat at -90.0 from the transcription start; confirmed evidence (a person inferred or reviewed a computer inference of sequence function based on similarity to a consensus sequence.; binding of purified proteins; site mutation; high-throughput chip-seq evidence; gene expression analysis; high-throughput rna-seq evidence; chip-seq evidence used in manual assertion). PMID 10216857, 30420454, 8955407
    repressor, site cgcttctgaaCGGAATTTTATGCTGgataaaaagg at -120.0 from the transcription start; confirmed evidence (a person inferred or reviewed a computer inference of sequence function based on similarity to a consensus sequence.; binding of purified proteins; site mutation; automated inference based on sequence pattern discovery; high-throughput chip-chip evidence; high-throughput chip-seq evidence; gene expression analysis; high-throughput expression microarray evidence; high-throughput rna-seq evidence; chip-seq evidence used in manual assertion; high-throughput dna affinity purification (dap) sequencing). PMID 10216857, 19052235, 30420454, 8955407, 34824476
    repressor, site ttcttattatCAGAGTGCCACTAATccgcttctga at -146.0 from the transcription start; confirmed evidence (a person inferred or reviewed a computer inference of sequence function based on similarity to a consensus sequence.; binding of purified proteins; site mutation; high-throughput chip-seq evidence; gene expression analysis; high-throughput rna-seq evidence; chip-seq evidence used in manual assertion; high-throughput dna affinity purification (dap) sequencing). PMID 10216857, 30420454, 8955407, 34824476
    repressor, site cgcgtcgccgGAGAATTTTTTTCTTtgcgatttct at -177.0 from the transcription start; confirmed evidence (a person inferred or reviewed a computer inference of sequence function based on similarity to a consensus sequence.; binding of purified proteins; site mutation; automated inference based on sequence pattern discovery; high-throughput chip-chip evidence; high-throughput chip-seq evidence; gene expression analysis; high-throughput expression microarray evidence; high-throughput rna-seq evidence; chip-seq evidence used in manual assertion). PMID 10216857, 19052235, 30420454, 8955407
    repressor, site tctctgtgtgGAGCACCTCATTTCAagcatagaac at -225.0 from the transcription start; confirmed evidence (a person inferred or reviewed a computer inference of sequence function based on similarity to a consensus sequence.; binding of purified proteins; site mutation; high-throughput chip-seq evidence; gene expression analysis; high-throughput rna-seq evidence; chip-seq evidence used in manual assertion). PMID 10216857, 30420454, 8955407
    repressor, site acgcgcacctCATTGTTGTCGGCGCtctctgtgtg at -250.0 from the transcription start; confirmed evidence (a person inferred or reviewed a computer inference of sequence function based on similarity to a consensus sequence.; binding of purified proteins; site mutation; high-throughput chip-seq evidence; gene expression analysis; high-throughput rna-seq evidence; chip-seq evidence used in manual assertion). PMID 10216857, 30420454, 8955407
    repressor, site ctgggaagtgGTGTGGTAGGCGTTGccagcgcctg at 95.0 from the transcription start; confirmed evidence (a person inferred or reviewed a computer inference of sequence function based on similarity to a consensus sequence.; binding of purified proteins; site mutation; high-throughput chip-seq evidence; gene expression analysis; high-throughput rna-seq evidence; chip-seq evidence used in manual assertion). PMID 10216857, 30420454, 8955407
    repressor, site agtggctatgCGAGTTGTCATACTGggaagtggtg at 73.0 from the transcription start; confirmed evidence (a person inferred or reviewed a computer inference of sequence function based on similarity to a consensus sequence.; binding of purified proteins; site mutation; high-throughput chip-seq evidence; gene expression analysis; high-throughput rna-seq evidence; chip-seq evidence used in manual assertion). PMID 10216857, 30420454, 8955407
    repressor, site aagatgtgatTAGATTATTATTCTTttactgtatc at 26.0 from the transcription start; confirmed evidence (a person inferred or reviewed a computer inference of sequence function based on similarity to a consensus sequence.; binding of purified proteins; site mutation; automated inference based on sequence pattern discovery; high-throughput chip-chip evidence; high-throughput chip-seq evidence; gene expression analysis; high-throughput expression microarray evidence; high-throughput rna-seq evidence; chip-seq evidence used in manual assertion). PMID 10216857, 19052235, 30420454, 8955407
    repressor, site gcatgttgaaTAATATTTTCAACTGagttatcaag at -7.0 from the transcription start; confirmed evidence (a person inferred or reviewed a computer inference of sequence function based on similarity to a consensus sequence.; binding of purified proteins; site mutation; automated inference based on sequence pattern discovery; high-throughput chip-chip evidence; high-throughput chip-seq evidence; gene expression analysis; high-throughput expression microarray evidence; high-throughput rna-seq evidence; chip-seq evidence used in manual assertion). PMID 10216857, 19052235, 30420454, 8955407
    repressor, site gccgcagagtCAGGGAGATGTGAGCcagctcacca at -52.0 from the transcription start; confirmed evidence (a person inferred or reviewed a computer inference of sequence function based on similarity to a consensus sequence.; binding of purified proteins; site mutation; high-throughput chip-seq evidence; gene expression analysis; high-throughput rna-seq evidence; chip-seq evidence used in manual assertion). PMID 10216857, 30420454, 8955407
- dadAX (promoter dadAp3, sigma70): dadA, D-amino acid dehydrogenase; dadX, alanine racemase 2
    repressor, site aaagggcgttCAGCAGGAGATACTAaagacgccat at -119.0 from the transcription start; confirmed evidence (a person inferred or reviewed a computer inference of sequence function based on similarity to a consensus sequence.; binding of purified proteins; site mutation; high-throughput chip-seq evidence; gene expression analysis; high-throughput rna-seq evidence; chip-seq evidence used in manual assertion). PMID 10216857, 30420454, 8955407
    repressor, site cgcttctgaaCGGAATTTTATGCTGgataaaaagg at -149.0 from the transcription start; confirmed evidence (a person inferred or reviewed a computer inference of sequence function based on similarity to a consensus sequence.; binding of purified proteins; site mutation; automated inference based on sequence pattern discovery; high-throughput chip-chip evidence; high-throughput chip-seq evidence; gene expression analysis; high-throughput expression microarray evidence; high-throughput rna-seq evidence; chip-seq evidence used in manual assertion; high-throughput dna affinity purification (dap) sequencing). PMID 10216857, 19052235, 30420454, 8955407, 34824476
    repressor, site ttcttattatCAGAGTGCCACTAATccgcttctga at -175.0 from the transcription start; confirmed evidence (a person inferred or reviewed a computer inference of sequence function based on similarity to a consensus sequence.; binding of purified proteins; site mutation; high-throughput chip-seq evidence; gene expression analysis; high-throughput rna-seq evidence; chip-seq evidence used in manual assertion; high-throughput dna affinity purification (dap) sequencing). PMID 10216857, 30420454, 8955407, 34824476
    repressor, site cgcgtcgccgGAGAATTTTTTTCTTtgcgatttct at -206.0 from the transcription start; confirmed evidence (a person inferred or reviewed a computer inference of sequence function based on similarity to a consensus sequence.; binding of purified proteins; site mutation; automated inference based on sequence pattern discovery; high-throughput chip-chip evidence; high-throughput chip-seq evidence; gene expression analysis; high-throughput expression microarray evidence; high-throughput rna-seq evidence; chip-seq evidence used in manual assertion). PMID 10216857, 19052235, 30420454, 8955407
    repressor, site tctctgtgtgGAGCACCTCATTTCAagcatagaac at -254.0 from the transcription start; confirmed evidence (a person inferred or reviewed a computer inference of sequence function based on similarity to a consensus sequence.; binding of purified proteins; site mutation; high-throughput chip-seq evidence; gene expression analysis; high-throughput rna-seq evidence; chip-seq evidence used in manual assertion). PMID 10216857, 30420454, 8955407
    repressor, site acgcgcacctCATTGTTGTCGGCGCtctctgtgtg at -279.0 from the transcription start; confirmed evidence (a person inferred or reviewed a computer inference of sequence function based on similarity to a consensus sequence.; binding of purified proteins; site mutation; high-throughput chip-seq evidence; gene expression analysis; high-throughput rna-seq evidence; chip-seq evidence used in manual assertion). PMID 10216857, 30420454, 8955407
    repressor, site ctgggaagtgGTGTGGTAGGCGTTGccagcgcctg at 66.0 from the transcription start; confirmed evidence (a person inferred or reviewed a computer inference of sequence function based on similarity to a consensus sequence.; binding of purified proteins; site mutation; high-throughput chip-seq evidence; gene expression analysis; high-throughput rna-seq evidence; chip-seq evidence used in manual assertion). PMID 10216857, 30420454, 8955407
    repressor, site agtggctatgCGAGTTGTCATACTGggaagtggtg at 44.0 from the transcription start; confirmed evidence (a person inferred or reviewed a computer inference of sequence function based on similarity to a consensus sequence.; binding of purified proteins; site mutation; high-throughput chip-seq evidence; gene expression analysis; high-throughput rna-seq evidence; chip-seq evidence used in manual assertion). PMID 10216857, 30420454, 8955407
    repressor, site aagatgtgatTAGATTATTATTCTTttactgtatc at -4.0 from the transcription start; confirmed evidence (a person inferred or reviewed a computer inference of sequence function based on similarity to a consensus sequence.; binding of purified proteins; site mutation; automated inference based on sequence pattern discovery; high-throughput chip-chip evidence; high-throughput chip-seq evidence; gene expression analysis; high-throughput expression microarray evidence; high-throughput rna-seq evidence; chip-seq evidence used in manual assertion). PMID 10216857, 19052235, 30420454, 8955407
    repressor, site gcatgttgaaTAATATTTTCAACTGagttatcaag at -36.0 from the transcription start; confirmed evidence (a person inferred or reviewed a computer inference of sequence function based on similarity to a consensus sequence.; binding of purified proteins; site mutation; automated inference based on sequence pattern discovery; high-throughput chip-chip evidence; high-throughput chip-seq evidence; gene expression analysis; high-throughput expression microarray evidence; high-throughput rna-seq evidence; chip-seq evidence used in manual assertion). PMID 10216857, 19052235, 30420454, 8955407
    repressor, site gccgcagagtCAGGGAGATGTGAGCcagctcacca at -81.0 from the transcription start; confirmed evidence (a person inferred or reviewed a computer inference of sequence function based on similarity to a consensus sequence.; binding of purified proteins; site mutation; high-throughput chip-seq evidence; gene expression analysis; high-throughput rna-seq evidence; chip-seq evidence used in manual assertion). PMID 10216857, 30420454, 8955407
- rrsB-gltT-rrlB-rrfB (promoter rrsBp1, sigma70): rrsB, 16S ribosomal RNA; gltT, tRNA-Glu(UUC); rrlB, 23S ribosomal RNA; rrfB, 5S ribosomal RNA
    repressor when bound to L-leucine, site cggcagagaaAGCAAAAATAAAtgcttgactc at 75.0 from the transcription start; strong evidence (binding of purified proteins; inferred from expression pattern; chip-seq evidence used in manual assertion). PMID 16238633, 30420454
    repressor when bound to L-leucine, site aattcattacGAAGTTTAATTCtttgagcgtc at 269.0 from the transcription start; strong evidence (binding of purified proteins; inferred from expression pattern; chip-seq evidence used in manual assertion). PMID 16238633, 30420454
    repressor when bound to L-leucine, site ttgcgcggtcAGAAAATTATTTtaaatttcct at -53.0 from the transcription start; strong evidence (binding of purified proteins; gene expression analysis; chip-seq evidence used in manual assertion). PMID 16238633, 30420454
- rrsA-ileT-alaT-rrlA-rrfA (promoter rrsAp1, sigma70): rrsA, 16S ribosomal RNA; ileT, tRNA-Ile(GAU); alaT, tRNA-Ala(UGC); rrlA, 23S ribosomal RNA; rrfA, 5S ribosomal RNA
    repressor when bound to L-leucine, site ataagcataaAGAATAAAAAATgcgcggtcag at -73.0 from the transcription start; weak evidence (binding of cellular extracts). PMID 16238633
    repressor when bound to L-leucine, site atgcgcggtcAGAAAATTATTTtaaatttcct at -53.0 from the transcription start; strong evidence (binding of purified proteins). PMID 16238633
- leuE (promoter leuEp): leuE, leucine exporter
    repressor when bound to L-leucine, site ctgattaatgATTCAATTATCGggttgatatc at -73.5 from the transcription start; strong evidence (high-throughput chip-seq evidence; automated inference based on similarity to consensus sequences; high-throughput rna-seq evidence; chip-seq evidence used in manual assertion). PMID 30420454, 9813115
    repressor when bound to L-leucine, site ggttaaaaccTGATTTTCTCCTttctaagccg at -40.5 from the transcription start; strong evidence (high-throughput chip-seq evidence; automated inference based on similarity to consensus sequences; high-throughput rna-seq evidence; chip-seq evidence used in manual assertion). PMID 30420454, 9813115
    repressor when bound to L-leucine, site acagattggtTAGCATATTCACctttaatcgc at -6.5 from the transcription start; strong evidence (high-throughput chip-seq evidence; automated inference based on similarity to consensus sequences; high-throughput rna-seq evidence; chip-seq evidence used in manual assertion). PMID 30420454, 9813115
    repressor when bound to L-leucine, site atcgaaagatAATTAAAGAGGTtaatgtgttc at 31.5 from the transcription start; strong evidence (high-throughput chip-seq evidence; automated inference based on similarity to consensus sequences; high-throughput rna-seq evidence; chip-seq evidence used in manual assertion). PMID 30420454, 9813115
- ssrS-ygfA (promoter ssrSp2, sigma70): ssrS, 6S RNA; fau, 5-formyltetrahydrofolate cyclo-ligase
    repressor; strong evidence (binding of purified proteins; gene expression analysis). PMID 18177266
- ssrS-ygfA (promoter ssrSp1, sigma70): ssrS, 6S RNA; fau, 5-formyltetrahydrofolate cyclo-ligase
    repressor; strong evidence (binding of purified proteins; gene expression analysis). PMID 18177266
- alaE (promoter alaEp, sigma70): alaE, L-alanine exporter
    activator when bound to L-leucine, site tagtcatagcCAGCGATATACGCTAtgcgaaaatg at -9.0 from the transcription start; confirmed evidence (binding of purified proteins; high-throughput chip-seq evidence; a person inferred or reviewed a computer inference of sequence function based on similarity to a consensus sequence.; binding of cellular extracts; gene expression analysis; high-throughput rna-seq evidence; chip-seq evidence used in manual assertion). PMID 28057466, 30420454, 8890170, 9006049
    activator when bound to L-leucine, site atattttatcTACAAAAACTGACTAaataaaaatt at -58.0 from the transcription start; confirmed evidence (binding of purified proteins; high-throughput chip-seq evidence; a person inferred or reviewed a computer inference of sequence function based on similarity to a consensus sequence.; binding of cellular extracts; gene expression analysis; high-throughput rna-seq evidence; chip-seq evidence used in manual assertion). PMID 28057466, 30420454, 8890170, 9006049
- ridA (promoter ridAp): ridA, enamine/imine deaminase, redox-regulated chaperone
    activator, site agagttttccCATAATGTGGTGCTGgccaattaat at -56.0 from the transcription start; confirmed evidence (high-throughput chip-chip evidence; automated inference based on similarity to consensus sequences; binding of purified proteins; gene expression analysis; chip-seq evidence used in manual assertion). PMID 31063124, 30420454, 19052235
- aceB: aceB, malate synthase A
    activator, site cgcacaatgaTCCGCAAAATACACCgcgagcgagc at -388.0 from the first gene; strong evidence (automated inference based on sequence pattern discovery; high-throughput chip-chip evidence; high-throughput chip-seq evidence; high-throughput expression microarray evidence; high-throughput rna-seq evidence; chip-seq evidence used in manual assertion). PMID 19052235, 30420454
    activator, site ataactatttCCCGCACAATGATCCgcaaaataca at -400.0 from the first gene; strong evidence (automated inference based on sequence pattern discovery; high-throughput chip-chip evidence; high-throughput chip-seq evidence; high-throughput expression microarray evidence; high-throughput rna-seq evidence; chip-seq evidence used in manual assertion). PMID 19052235, 30420454
- ansB: ansB, L-asparaginase 2
    activator, site acggcataatACTTTTTTATGCCGTttaattcttc at -144.0 from the first gene; strong evidence (automated inference based on sequence pattern discovery; high-throughput chip-chip evidence; high-throughput expression microarray evidence; chip-seq evidence used in manual assertion; high-throughput dna affinity purification (dap) sequencing). PMID 19052235, 30420454, 34824476
    repressor; weak evidence (high-throughput chip-seq evidence; high-throughput rna-seq evidence). PMID 30420454
- aspA: aspA, aspartate ammonia-lyase
    activator, site ttgggtaccaGGGAAGTTCCAGCTGatgcctacta at 50.0 from the first gene; strong evidence (automated inference based on sequence pattern discovery; high-throughput chip-chip evidence; high-throughput chip-seq evidence; high-throughput expression microarray evidence; high-throughput rna-seq evidence; chip-seq evidence used in manual assertion). PMID 19052235, 30420454
    repressor; weak evidence (high-throughput chip-seq evidence; high-throughput rna-seq evidence). PMID 30420454
- avtA: avtA, valine—pyruvate aminotransferase
    activator, site aagccgccaaCCAGGATAAAATGTCagccctaatc at -127.0 from the first gene; strong evidence (automated inference based on sequence pattern discovery; high-throughput chip-chip evidence; high-throughput chip-seq evidence; high-throughput expression microarray evidence; high-throughput rna-seq evidence; chip-seq evidence used in manual assertion; high-throughput dna affinity purification (dap) sequencing). PMID 19052235, 30420454, 34824476
    activator, site aatcagcgttGCAGGATAAAGCACCgctcactctt at -96.0 from the first gene; strong evidence (automated inference based on sequence pattern discovery; high-throughput chip-chip evidence; high-throughput chip-seq evidence; high-throughput expression microarray evidence; high-throughput rna-seq evidence; chip-seq evidence used in manual assertion; high-throughput dna affinity purification (dap) sequencing). PMID 19052235, 30420454, 34824476
    activator, site gatatcgaacCACAGAATATTGCACtaacaaacgg at 296.0 from the first gene; strong evidence (automated inference based on sequence pattern discovery; high-throughput chip-chip evidence; high-throughput chip-seq evidence; high-throughput expression microarray evidence; high-throughput rna-seq evidence; chip-seq evidence used in manual assertion). PMID 19052235, 30420454
- brnQ: brnQ, branched chain amino acid transporter BrnQ
    repressor, site tttcacggaaATAGTGTTTTATACTggttggtgat at -263.0 from the first gene; strong evidence (automated inference based on sequence pattern discovery; high-throughput chip-chip evidence; high-throughput chip-seq evidence; high-throughput expression microarray evidence; high-throughput rna-seq evidence; chip-seq evidence used in manual assertion; high-throughput dna affinity purification (dap) sequencing). PMID 19052235, 30420454, 34824476
    repressor, site tccccagggaTTGGCACAAAAATTTaacgttacaa at -44.0 from the first gene; strong evidence (automated inference based on sequence pattern discovery; high-throughput chip-chip evidence; high-throughput chip-seq evidence; high-throughput expression microarray evidence; high-throughput rna-seq evidence; chip-seq evidence used in manual assertion). PMID 19052235, 30420454
- csiE: csiE, stationary phase-inducible protein CsiE
    repressor, site ccatggcagcACAGCGAAAAGTTGTatagcctggc at -338.0 from the first gene; strong evidence (automated inference based on sequence pattern discovery; high-throughput chip-chip evidence; high-throughput chip-seq evidence; high-throughput expression microarray evidence; high-throughput rna-seq evidence; chip-seq evidence used in manual assertion). PMID 19052235, 30420454
    activator; weak evidence (high-throughput chip-seq evidence; high-throughput rna-seq evidence). PMID 30420454
- cycA: cycA, D-serine/alanine/glycine:H+symporter
    repressor, site ttgccaaacgGCGCTATTTTGTGTTgcaaagaccc at -229.0 from the first gene; strong evidence (automated inference based on sequence pattern discovery; high-throughput chip-chip evidence; high-throughput chip-seq evidence; high-throughput expression microarray evidence; high-throughput rna-seq evidence; gene expression analysis; chip-seq evidence used in manual assertion; high-throughput dna affinity purification (dap) sequencing). PMID 19052235, 30420454, 35336222, 34824476
    repressor, site aagaccccgtAAGCGTGTATTTTTGTGAGCTGTTTcgcgttatca at -196.0 from the first gene; strong evidence (chip-chip evidence used in manual assertion; chip-seq evidence used in manual assertion; inferred by computational analysis; high-throughput expression microarray evidence; high-throughput rna-seq evidence; gene expression analysis; high-throughput dna affinity purification (dap) sequencing). PMID 19052235, 30420454, 35336222, 34824476
- eco: eco, serine protease inhibitor ecotin
    repressor, site ttgattcaccAGAGATATTTCTGCTggtttgctct at -167.0 from the first gene; strong evidence (automated inference based on sequence pattern discovery; high-throughput chip-chip evidence; high-throughput chip-seq evidence; high-throughput expression microarray evidence; high-throughput rna-seq evidence; chip-seq evidence used in manual assertion). PMID 19052235, 30420454
    repressor, site ccattctaccTGCAGTATTGTTTGCcgctttcgct at 24.0 from the first gene; strong evidence (automated inference based on sequence pattern discovery; high-throughput chip-chip evidence; high-throughput chip-seq evidence; high-throughput expression microarray evidence; high-throughput rna-seq evidence; chip-seq evidence used in manual assertion). PMID 19052235, 30420454
- fimA: fimA, type 1 fimbriae major subunit
    activator, site ttgaaaggaaAGCAGCATGAAAATTaaaactctgg at 1.0 from the first gene; strong evidence (automated inference based on sequence pattern discovery; high-throughput chip-chip evidence; high-throughput chip-seq evidence; high-throughput expression microarray evidence; high-throughput rna-seq evidence; chip-seq evidence used in manual assertion). PMID 19052235, 30420454
- ftsQ: ftsQ, cell division protein FtsQ
    repressor, site gtcaaaagtaGTAGCAGAAAATGCTctacaagatg at -444.0 from the first gene; strong evidence (automated inference based on sequence pattern discovery; high-throughput chip-chip evidence; high-throughput chip-seq evidence; high-throughput expression microarray evidence; high-throughput rna-seq evidence; chip-seq evidence used in manual assertion). PMID 19052235, 30420454
- ilvI: ilvI, acetolactate synthase / acetohydroxybutanoate synthase, catalytic subunit
    activator, site tctggtttatTCTGCATTTTTTATTgaatgtagaa at -271.0 from the first gene; strong evidence (automated inference based on sequence pattern discovery; high-throughput chip-chip evidence; high-throughput chip-seq evidence; high-throughput expression microarray evidence; high-throughput rna-seq evidence; chip-seq evidence used in manual assertion). PMID 19052235, 30420454
- leuE: leuE, leucine exporter
    repressor, site gagcactaccCGAATTTTTCACTGGagcatgcctg at -145.0 from the first gene; strong evidence (automated inference based on sequence pattern discovery; high-throughput chip-chip evidence; high-throughput chip-seq evidence; high-throughput expression microarray evidence; high-throughput rna-seq evidence; chip-seq evidence used in manual assertion). PMID 19052235, 30420454
- livJ: livJ, branched chain amino acid/phenylalanine ABC transporter periplasmic binding protein
    repressor, site ggtatgttttAGCAGAGTATGCTGCtaaagcacgg at -100.0 from the first gene; strong evidence (automated inference based on sequence pattern discovery; high-throughput chip-chip evidence; high-throughput chip-seq evidence; high-throughput expression microarray evidence; high-throughput rna-seq evidence; chip-seq evidence used in manual assertion; high-throughput dna affinity purification (dap) sequencing). PMID 19052235, 30420454, 34824476
    activator; weak evidence (high-throughput chip-seq evidence; high-throughput rna-seq evidence). PMID 30420454
- lolC: lolC, lipoprotein release complex - inner membrane subunit
    activator, site taatttacatGCGGTTGATCCTGCGggttatgacc at -224.0 from the first gene; strong evidence (automated inference based on sequence pattern discovery; high-throughput chip-chip evidence; high-throughput expression microarray evidence; chip-seq evidence used in manual assertion). PMID 19052235, 30420454
- lrhA: lrhA, DNA-binding transcriptional dual regulator LrhA
    activator, site gatctgctgaGAACATTTGTTGCTGttgccgatct at 56.0 from the first gene; strong evidence (automated inference based on sequence pattern discovery; high-throughput chip-chip evidence; high-throughput chip-seq evidence; high-throughput expression microarray evidence; high-throughput rna-seq evidence; chip-seq evidence used in manual assertion). PMID 19052235, 30420454
- lysU: lysU, lysyl-tRNA synthetase
    repressor, site gtattaaccgGGATTTATATGCTGGcaacaggcgc at -459.0 from the first gene; strong evidence (automated inference based on sequence pattern discovery; high-throughput chip-chip evidence; high-throughput chip-seq evidence; high-throughput expression microarray evidence; high-throughput rna-seq evidence; chip-seq evidence used in manual assertion). PMID 19052235, 30420454
- metK: metK, methionine adenosyltransferase
    repressor, site gccggcattgTCAGGAAAAATTTCCagccacgttt at -224.0 from the first gene; strong evidence (automated inference based on sequence pattern discovery; high-throughput chip-chip evidence; high-throughput chip-seq evidence; high-throughput expression microarray evidence; high-throughput rna-seq evidence; chip-seq evidence used in manual assertion). PMID 19052235, 30420454
- mqo: mqo, malate:quinone oxidoreductase
    repressor, site ttgcccggacGGCATAATATTACGAcgctgacctg at -217.0 from the first gene; strong evidence (automated inference based on sequence pattern discovery; high-throughput chip-chip evidence; high-throughput chip-seq evidence; high-throughput expression microarray evidence; high-throughput rna-seq evidence; chip-seq evidence used in manual assertion). PMID 19052235, 30420454
- mtr: mtr, tryptophan:H+ symporter Mtr
    repressor, site acgcagtcgcACTATTTTTCACTGGagagaagccc at -20.0 from the first gene; strong evidence (automated inference based on sequence pattern discovery; high-throughput chip-chip evidence; high-throughput chip-seq evidence; high-throughput expression microarray evidence; high-throughput rna-seq evidence; chip-seq evidence used in manual assertion). PMID 19052235, 30420454
    repressor, site tattggcgcaGGGATGTTTTCTCTGccagtggtca at 88.0 from the first gene; strong evidence (automated inference based on sequence pattern discovery; high-throughput chip-chip evidence; high-throughput chip-seq evidence; high-throughput expression microarray evidence; high-throughput rna-seq evidence; chip-seq evidence used in manual assertion). PMID 19052235, 30420454

Regulon: Lrp regulon
Lrp, "Leucine-responsive regulatory protein," is a dual transcriptional regulator for at least 10% of the genes in Escherichia coli . These genes are involved in amino acid biosynthesis and catabolism, nutrient transport, pili synthesis, and other cellular functions, including 1-carbon metabolism . In addition, Lrp affects nearly three-fourths of the genes induced upon entry into stationary phase . Lrp might also play a topological role in dynamic DNA packaging . Lrp can act as a repressor or activator for its target genes. Binding of leucine can affect these activities in three different ways: leucine either potentiates, antagonizes, or has no discernible effect upon Lrp action . It is believed that Lrp senses the presence of rich nutrition based on the concentration of leucine and positively regulates genes that function during famine and negatively regulates genes that function during a feast . Lrp forms a mixture of octamers and hexadecamers .
Encoded by: lrp
Also called: LstR; Mbf; OppI; RblA; Lss; Lrs; Ihb; Lrp; LivR; AlsB
Active forms: Lrp, DNA-binding transcriptional dual regulator Lrp-L-leucine
Effectors that activate it: L-leucine
